# Loperamide
KEGG compound C07080

## Properties
- Formula: C29H33ClN2O2
- Exact mass: 476.2231
- Mol weight: 477.03

## Comment
- Same as: D08144

## Cross-references
- CAS: 53179-11-6
- PubChem: 9291
- ChEBI: 6532
- NIKKAJI: J10.085D
